TSPAN1: pathway-derived functional interactions
Reactome functional interaction network. Organism: Homo sapiens.

TSPAN1 is acted on by [expression control] EP300.